CENPO: pathway-derived functional interactions
Reactome functional interaction network. Organism: Homo sapiens.

- CENPO is acted on by [catalysis, same complex, shared input] PLK1.
- CENPO is acted on by [catalysis] CCNB1, CCNB2, CDK1, ESPL1.
- CENPO is functionally linked, without direction, to [same complex, same reaction, shared input] CDC42, DIAPH2.
- CENPO is functionally linked, without direction, to [same complex, shared input] AHCTF1, AURKB, B9D2, BIRC5, BUB1, BUB1B, BUB3, CDC20, CDCA5, CDCA8, CENPA, CENPC, CENPE, CENPF, CENPH, CENPI, CENPK, CENPL, CENPM, CENPN, CENPP, CENPQ, CENPS, CENPT, CENPU, CKAP5, CLASP1, CLASP2, CLIP1, DSN1, DYNC1H1, DYNC1I1, DYNC1I2, DYNC1LI1, DYNC1LI2, DYNLL1, DYNLL2, EML4, ERCC6L, H4C1, HJURP, INCENP, ITGB3BP, KIF18A, KIF2A, KIF2B, KIF2C, KNL1, KNTC1, MAD1L1, MAD2L1, MAPRE1, MIS12, MIS18A, MIS18BP1, NDC80, NDE1, NDEL1, NPM1, NSL1, NUDC, NUF2, NUP107, NUP133, NUP160, NUP37, NUP43, NUP85, NUP98, OIP5, PAFAH1B1, PDS5A, PDS5B, PMF1, PPP1CC, RAD21, RANBP2, RANGAP1, RBBP4, RBBP7, RCC2, RPS27, RSF1, RUVBL1, SEC13, SEH1L, SGO1, SGO2, SKA1, SKA2, SMARCA5, SMC1A, SMC3, SPC24, SPC25, SPDL1, STAG1, STAG2, TAOK1, WAPL, XPO1, ZW10, ZWILCH, ZWINT.
- CENPO is functionally linked, without direction, to [same complex] CENPW, CENPX.